Pathway: UMP biosynthesis via de novo pathway
Organism: Anaplasma phagocytophilum (strain HZ)

Class: Pyrimidine metabolism

Sub-pathway: (S)-dihydroorotate from bicarbonate
Step 2 of 3: Aspartate carbamoyltransferase catalytic subunit, gene pyrB (APH_0503), UniProt Q2GKK3, EC 2.1.3.2
  carbamoyl phosphate + L-aspartate = N-carbamoyl-L-aspartate + phosphate + H(+) [RHEA:20013]
  Function: Catalyzes the condensation of carbamoyl phosphate and aspartate to form carbamoyl aspartate and inorganic phosphate, the committed step in the de novo pyrimidine nucleotide biosynthesis pathway.
  Evidence for the pathway: by sequence model
Step 3 of 3: Dihydroorotase, gene pyrC (APH_0245), UniProt Q2GL89, EC 3.5.2.3
  (S)-dihydroorotate + H2O = N-carbamoyl-L-aspartate + H(+) [RHEA:24296]
  Cofactors: Zn(2+)
  Evidence for the pathway: by sequence model
